Text mining of the figure suggests these Homo sapiens genes: IL33, CXCL1, CXCL2, MPO, CD40, CD80
Text mining of the figure suggests these Mus musculus genes: Cxcl1, Cxcl2, Mpo, Cd40, Cd80

Caption: The effects and putative mechanisms of the involvement of IL-33 in neutrophils and T helper cells in COVID-19. In response to SAS-CoV-2, IL-33 is released as an alarmin from epithelial cells due to disruption of the epithelial barrier and cell damage. This promotes rapid neutrophil infiltration, migration, and activation via macrophage-derived CXCL1 and CXCL2 while inducing massive accumulation of ROS via the IL-33/ST2 signaling pathway, which in turn induces the excessive release of NETs. Additionally, IL-33 dose dependently upregulates MHC-II class and co-stimulatory molecules to induce maturation and activation of immature DCs and then stimulates activation of CD4+ T cells and induces their differentiation to Th17 cells instead of Treg cells through secretion of IL-1β and IL-6. Finally, a large number of NETs and inflammatory cells enter the bloodstream, triggering serious complications, such as vasoembolic conditions and inflammatory reactions.
Paper: Emerging Effects of IL-33 on COVID-19. Yuan Gao, et al. Int J Mol Sci. 2022 Nov;23(21):13656. PMC9658128, F2
Pathway figure: Emerging Effects of IL-33 on COVID-19
